Amino Acids (Alanine) in Methanothermobacter marburgensis str. Marburg
Subsystem of Casini2022 - Methanothermobacter marburgensis Marburg (BioModels MODEL2211290003), a genome-scale metabolic model of Methanothermobacter marburgensis str. Marburg. It holds 1 reaction and 1 gene.

reaction | equation | compartment | EC | gene rule | PMID
AlaAt: L-alanine transaminase (glutamate pyruvate transaminase) | Pyruvate + L-Glutamate <=> 2-Oxoglutarate + L-Alanine | cytosol | 2.6.1.2 | ISG34_02300 | -